Pathway figure: Critical role of the cAMP sensor Epac in switching protein kinase signalling in prostaglandin E2-induced potentiation of P2X3 receptor currents in inflamed rats
Paper: A critical role of the cAMP sensor Epac in switching protein kinase signalling in prostaglandin E2-induced potentiation of P2X3 receptor currents in inflamed rats. Congying Wang, et al. J Physiol. 2007 Oct 1;584(Pt 1):191-203. PMC2277053, F7
Automatic matches of the figure's words to Homo sapiens gene names (unchecked): PTGER3, GNAS, GNAL, RAPGEF3, RAPGEF4, PRKAR1A, PRKAR1B, PRKAR2A, PRKAR2B, PRKACA, PRKACB, PRKACG, PRRT2, PRKCA, PRKCB, PRKCD, PRKCE, PRKCG, PRKCH, PRKCI, PRKCQ, PRKCZ, PRKD3, P2RX3

Caption: PGE2 binds EP3 receptors, which activates Gs and adenylyl cyclase, thus increasing the level of cAMP. In normal sensory neurons, cAMP activates PKA alone resulting in an increase in P2X3 receptor-mediated currents and nocifensive responses (route on the right). After inflammation, in addition to the PKA-mediated pathway, cAMP also activates Epac which leads to the activation of the PKC signalling pathway (route on the left). Activation of the PKC-dependent pathway further increases the potentiation of P2X3 receptor-mediated responses by PGE2, giving rise to exaggerated hyperalgesic behavioural responses.
